Reaction: H2O + Benzyloxycarbonyl-Phe-Leu-p-nitroanilide <-> Leu-p-nitroanilide + Benzyloxycarbonyl-Phe (SABIO-RK)

Bacillus subtilis: subtilisin (EC 3.4.21.62).
  - Benzyloxycarbonyl-Phe-Leu-p-nitroanilide + H2O => Benzyloxycarbonyl-Phe + Leu-p-nitroanilide; rate law Michaelis-Menten; pH 8.5, 25 °C; kcat/Km(Benzyloxycarbonyl-Phe-Leu-p-nitroanilide) 1700 M^-1 s^-1, kcat 0.0012 s^-1, Km(Benzyloxycarbonyl-Phe-Leu-p-nitroanilide) 6.05e-07 M